Man-EIIA (cpd16194) in ModelSEED biochemistry

Formed in:
- Man-EIIA-phosphate + Man-EIIBC <=> Man-EIIA + Man-EIIBC-phosphate (rxn11142)
Consumed in:
- HPr-His15-phosphate + Man-EIIA <=> HPr + Man-EIIA-phosphate (rxn11141)